# cGMP-specific 3',5'-cyclic phosphodiesterase
KEGG ortholog K13762
Symbol: PDE5
EC: 3.1.4.35

[Reactions catalysed]
  3',5'-Cyclic GMP + H2O <=> GMP (R01234)

[Pathways]
  Purine metabolism (map00230)
  Metabolic pathways (map01100)
  cGMP-PKG signaling pathway (map04022)

[Functional classification]
  Enzymes > 3. Hydrolases > 3.1  Acting on ester bonds > 3.1.4  Phosphoric-diester hydrolases > 3.1.4.35  3',5'-cyclic-GMP phosphodiesterase

[Genes in model organisms]
  Homo sapiens (human): PDE5A
  Mus musculus (house mouse): Pde5a
  Rattus norvegicus (rat): Pde5a
  Danio rerio (zebrafish): pde5aa, pde5ab

[Cross-references]
  GO: 0047555

[References]
  Omori K and Kotera J. Overview of PDEs and their regulation. Circ Res 100:309-27 (2007) doi:10.1161/01.RES.0000256354.95791.f1
  Loughney K et al. Isolation and characterization of cDNAs encoding PDE5A, a human cGMP-binding, cGMP-specific 3',5'-cyclic nucleotide phosphodiesterase. Gene 216:139-47 (1998) PMID:9714779
